Reaction: a 1,2-diacyl-3-O-[beta-D-galactosyl-(1->6)-beta-D-galactosyl]-sn-glycerol (MNXM729297) + a 1,2-diacyl-3-O-(beta-D-galactopyranosyl)-sn-glycerol (MNXM741361) = a trigalactosyldiacylglycerol (MNXM731447) + a 1,2-diacyl-sn-glycerol (MNXM738562)
Mass and charge balanced.

The same reaction in each source database:
- MetaCyc: a 1,2-diacyl-3-O-(beta-D-galactopyranosyl)-sn-glycerol + a 1,2-diacyl-3-O-[beta-D-galactosyl-(1->6)-beta-D-galactosyl]-sn-glycerol = a trigalactosyldiacylglycerol + a 1,2-diacyl-sn-glycerol
- MetaCyc: a 1,2-diacyl-3-O-(beta-D-galactopyranosyl)-sn-glycerol + a 1,2-diacyl-3-O-[beta-D-galactosyl-(1->6)-beta-D-galactosyl]-sn-glycerol => a trigalactosyldiacylglycerol + a 1,2-diacyl-sn-glycerol

Names: galactolipid galactosyltransferase
EC numbers: 2.4.1.184 (galactolipid galactosyltransferase)
Source identifiers: MetaCyc RXN-16634, MetaCyc RXN-9721
MetaNetX MNXR120253
